Tyramine
organism not stated, Comparative Toxicogenomics Database, MeSH D014439

Interactions in context:
- MAOA protein results in increased metabolism of Tyramine (PMID 21405131)
- MAOA protein results in increased oxidation of Tyramine (PMID 21923198)
- MAOB protein results in increased metabolism of Tyramine (PMID 21405131)
- MAOB protein results in increased oxidation of Tyramine (PMID 21923198)

Effects on cell and tissue processes:
- Desipramine inhibits the reaction [Tyramine results in increased regulation of blood pressure], in Blood Vessels (PMID 7197970)
- [Reserpine results in decreased abundance of Norepinephrine] inhibits the reaction [Tyramine results in increased regulation of blood pressure], in Blood Vessels (PMID 7197970)
- Tyramine results in increased regulation of blood pressure, in Blood Vessels (PMID 7197970)
